# Chek1 (checkpoint kinase 1)

Organism: Rattus norvegicus
Source: PhosphoSitePlus kinase-substrate dataset
Notation: residue and position, then seven residues on each side, with modifiable residues in lower case

Substrates (2):
- Csnk1d (casein kinase 1, delta): S328 PATRGLPstAsGRLR (in vivo and in vitro, human kinase); S370 MERERKVsMRLHRGA (in vivo and in vitro, human kinase); S331 RGLPstAsGRLRGTQ (in vivo and in vitro, human kinase); T397 QDtsRMstsQIPGRV (in vivo and in vitro, human kinase)
- Errfi1 (ERBB receptor feedback inhibitor 1): S250 RRLRRsHsGPAGSFN (in vitro, human kinase)
